Reaction catalysed:
- a (9Z,12Z)-octadecadienoyl-containing glycerolipid + 2 Fe(II)-[cytochrome b5] + O2 + 2 H(+) = (9Z,12Z,15Z)-octadecatrienoyl-containing glycerolipid + 2 Fe(III)-[cytochrome b5] + 2 H2O
Rhea reactions: a (9Z,12Z)-octadecadienoyl-containing glycerolipid + 2 Fe(II)-[cytochrome b5] + O2 + 2 H(+) = (9Z,12Z,15Z)-octadecatrienoyl-containing glycerolipid + 2 Fe(III)-[cytochrome b5] + 2 H2O (RHEA:46404)
Pathways recorded on its proteins:
- Lipid metabolism; polyunsaturated fatty acid biosynthesis (3)

Swiss-Prot proteins (3 in 3 organisms):
- Arabidopsis thaliana (Mouse-ear cress): FAD3 (P48623)
- Brassica napus (Rape): FAD3 (P48624)
- Mortierella alpina (Oleaginous fungus) (Mortierella renispora): MAW3 (Q59J82)

This is EC 1.14.19.25, acyl-lipid omega-3 desaturase (cytochrome b5).
Class: Oxidoreductases (EC 1.-.-.-) > Acting on paired donors, with incorporation or reduction of molecular oxygen. The oxygen incorporated need not be derived from O2 (EC 1.14.-.-) > With oxidation of a pair of donors resulting in the reduction of molecular oxygen to two molecules of water (EC 1.14.19.-)
Comments:
- This microsomal enzyme introduces a cis double bond three carbons away from the methyl end of a fatty acid incorporated into a glycerolipid.
- The distance from the carboxylic acid end of the molecule does not have an effect.
- The plant enzyme acts on carbon 15 of linoleoyl groups incorporated into both the sn-1 and sn-2 positions of the glycerol backbone of phosphatidylcholine and other phospholipids, converting them into alpha-linolenoyl groups.
- The enzyme from the fungus Mortierella alpina acts on gamma-linolenoyl and arachidonoyl groups, converting them into stearidonoyl and icosapentaenoyl groups, respectively. cf. EC 1.14.19.35.
